Left side:
- 6-azauridine: CHEBI:35668; formula C8H11N3O6, charge 0; SMILES O=c1cnn([C@@H]2O[C@H](CO)[C@@H](O)[C@H]2O)c(=O)[nH]1
- ATP [ATP(4−)]: CHEBI:30616; formula C10H12N5O13P3, charge -4; SMILES Nc1ncnc2c1ncn2[C@@H]1O[C@H](COP(=O)([O-])OP(=O)([O-])OP(=O)([O-])[O-])[C@@H](O)[C@H]1O
Right side:
- 6-azauridine 5'-phosphate [6-azauridine 5'-monophosphate(2−)]: CHEBI:147401; formula C8H10N3O9P, charge -2; SMILES O=c1cnn([C@@H]2O[C@H](COP(=O)([O-])[O-])[C@@H](O)[C@H]2O)c(=O)[nH]1
- ADP [ADP(3−)]: CHEBI:456216; formula C10H12N5O10P2, charge -3; SMILES Nc1ncnc2c1ncn2[C@@H]1O[C@H](COP(=O)([O-])OP(=O)([O-])[O-])[C@@H](O)[C@H]1O
- H(+) [hydron]: CHEBI:15378; formula H, charge 1; SMILES [H+]
Reaction SMILES (left to right): O=C1C=NN([C@@H]2O[C@H](CO)[C@@H](O)[C@H]2O)C(=O)N1.NC1=NC=NC2=C1N=CN2[C@@H]1O[C@H](COP(=O)([O-])OP(=O)([O-])OP(=O)([O-])[O-])[C@@H](O)[C@H]1O>>O=C1C=NN([C@@H]2O[C@H](COP(=O)([O-])[O-])[C@@H](O)[C@H]2O)C(=O)N1.NC1=NC=NC2=C1N=CN2[C@@H]1O[C@H](COP(=O)([O-])OP(=O)([O-])[O-])[C@@H](O)[C@H]1O.[H+]
Status: approved, chemically balanced.

Literature: PMID:11306702

These participants make up RHEA:63912: 6-azauridine + ATP = 6-azauridine 5'-phosphate + ADP + H(+)
